APOC3 (apolipoprotein C-III)
Signalling relations curated in SPIKE. Organism: Homo sapiens.

Upstream: HNF4A regulates (effect not stated) APOC3 by transcription regulation [Sladek 1990, PMID 2279702] [Ktistaki 1994, PMID 7984419]
Upstream: RARA regulates (effect not stated) APOC3 by transcription regulation [Balmer 2005, PMID 16081280]